Reaction: H2O + Palmityl oleate <-> Oleate + 1-Hexadecanol (SABIO-RK)
MetaNetX Reaction: MNXR172302